Target: PRDM1
Organism: Homo sapiens
Identifier: O75626
Protein name: PR domain zinc finger protein 1

Regulation collected from pathway and interaction resources:
1. PIAS1 (E3 SUMO-protein ligase PIAS1) activates PRDM1 [SIGNOR; PMID 22555612]
2. SPIB (Transcription factor Spi-B) inhibits PRDM1 [SPIKE; PMID 18552212]
3. STAT3 (Signal transducer and activator of transcription 3) activates PRDM1 [SPIKE; PMID 18354204]
4. TP53 (Cellular tumor antigen p53) activates PRDM1 [SPIKE, Wang; PMID 18431400]
5. Signalling regulators without a cited paper, each activates PRDM1: AURKB, CDK5, DYRK1B, PAK1, SRPK1, TGFBR2 [Wang]
6. BCL6 (B-cell lymphoma 6 protein) represses transcription of PRDM1 [ExTRI, GEREDB, IntAct, NTNU.Curated, RegNetwork, TRED, DoRothEA confidence A; PMID 12165517, 18256039, 19405121, 20123757, 20483239, 21674482, 22406686]
7. FOSB+JUN complex induces transcription of PRDM1 [ExTRI, GEREDB, NTNU.Curated; PMID 12165517, 15944271, 19237549, 22438909]
8. FOSB+JUNB complex induces transcription of PRDM1 [ExTRI, GEREDB, NTNU.Curated; PMID 12165517, 15944271, 19237549, 22438909]
9. FOSB+JUND complex induces transcription of PRDM1 [ExTRI, GEREDB, NTNU.Curated; PMID 12165517, 15944271, 19237549, 22438909]
10. FOSL1+JUN complex induces transcription of PRDM1 [ExTRI, GEREDB, NTNU.Curated; PMID 12165517, 15944271, 19237549, 22438909]
11. FOSL1+JUNB complex induces transcription of PRDM1 [ExTRI, GEREDB, NTNU.Curated; PMID 12165517, 15944271, 19237549, 22438909]
12. FOSL1+JUND complex induces transcription of PRDM1 [ExTRI, GEREDB, NTNU.Curated; PMID 12165517, 15944271, 19237549, 22438909]
13. FOSL2+JUN complex induces transcription of PRDM1 [ExTRI, GEREDB, NTNU.Curated; PMID 12165517, 15944271, 19237549, 22438909]
14. FOSL2+JUNB complex induces transcription of PRDM1 [ExTRI, GEREDB, NTNU.Curated; PMID 12165517, 15944271, 19237549, 22438909]
15. FOSL2+JUND complex induces transcription of PRDM1 [ExTRI, GEREDB, NTNU.Curated; PMID 12165517, 15944271, 19237549, 22438909]
16. FOS+JUN complex induces transcription of PRDM1 [ExTRI, GEREDB, NTNU.Curated; PMID 12165517, 15944271, 19237549, 22438909]
17. FOS+JUNB complex induces transcription of PRDM1 [ExTRI, GEREDB, NTNU.Curated; PMID 12165517, 15944271, 19237549, 22438909]
18. FOS+JUND complex induces transcription of PRDM1 [ExTRI, GEREDB, NTNU.Curated; PMID 12165517, 15944271, 19237549, 22438909]
19. JUN complex induces transcription of PRDM1 [ExTRI, GEREDB, NTNU.Curated; PMID 12165517, 15944271, 19237549, 22438909]
20. JUNB complex induces transcription of PRDM1 [ExTRI, GEREDB, NTNU.Curated; PMID 12165517, 15944271, 19237549, 22438909]
21. JUNB+JUND complex induces transcription of PRDM1 [ExTRI, GEREDB, NTNU.Curated; PMID 12165517, 15944271, 19237549, 22438909]
22. JUND complex induces transcription of PRDM1 [ExTRI, GEREDB, NTNU.Curated; PMID 12165517, 15944271, 19237549, 22438909]
23. JUN+JUNB complex induces transcription of PRDM1 [ExTRI, GEREDB, NTNU.Curated; PMID 12165517, 15944271, 19237549, 22438909]
24. JUN+JUND complex induces transcription of PRDM1 [ExTRI, GEREDB, NTNU.Curated; PMID 12165517, 15944271, 19237549, 22438909]
25. STAT3 (Signal transducer and activator of transcription 3) induces transcription of PRDM1 [ExTRI, GEREDB, NTNU.Curated, TRRUST, DoRothEA confidence D; PMID 12953803, 1702555, 18354204, 20064451]
26. JUN (Transcription factor Jun) induces transcription of PRDM1 [ExTRI, NTNU.Curated; PMID 12165517, 19237549, 22438909]
27. PAX5 (Paired box protein Pax-5) represses transcription of PRDM1 [DoRothEA-A, ExTRI, HTRI, HTRIdb, SIGNOR, TRRUST, DoRothEA confidence A; PMID 17682124, 22593617, 9120274]
28. BACH2 (Transcription regulator protein BACH2) represses transcription of PRDM1 [ExTRI, NTNU.Curated, ReMap, DoRothEA confidence D; PMID 17046816, 18256039]
29. AR (Androgen receptor) regulates transcription of PRDM1 [HTRIdb; PMID 20610535]
30. CEBPB (CCAAT/enhancer-binding protein beta) induces transcription of PRDM1 [TRRUST, DoRothEA confidence D; PMID 19717648]
31. EBF1 (Transcription factor COE1) represses transcription of PRDM1 [ExTRI, NTNU.Curated; PMID 22634309]
32. EGR1 (Early growth response protein 1) induces transcription of PRDM1 [ExTRI, NTNU.Curated; PMID 18604866]
33. FOXP3 (Forkhead box protein P3) regulates transcription of PRDM1 [HTRIdb; PMID 20554955]
34. IRF5 (Interferon regulatory factor 5) induces transcription of PRDM1 [ExTRI, NTNU.Curated; PMID 20176957]
35. MAFB (Transcription factor MafB) induces transcription of PRDM1 [ExTRI, IntAct, JASPAR, NTNU.Curated, DoRothEA confidence C; PMID 22820162]
36. MAFK (Transcription factor MafK) represses transcription of PRDM1 [ExTRI, NTNU.Curated; PMID 17046816]
37. POU5F1+SOX17 complex induces transcription of PRDM1 [SIGNOR; PMID 31583686]
38. SP1 (Transcription factor Sp1) induces transcription of PRDM1 [ExTRI, NTNU.Curated; PMID 18604866]
39. SP3 (Transcription factor Sp3) induces transcription of PRDM1 [ExTRI, NTNU.Curated; PMID 18604866]
40. SPI1 (Transcription factor PU.1) induces transcription of PRDM1 [ExTRI, NTNU.Curated; PMID 19828640]
41. SPIB (Transcription factor Spi-B) represses transcription of PRDM1 [ExTRI, NTNU.Curated, TFe, DoRothEA confidence A; PMID 18552212]
42. TP53 (Cellular tumor antigen p53) regulates transcription of PRDM1 [DoRothEA-reviews, HOCOMOCO, JASPAR, PAZAR, ReMap, DoRothEA confidence A; PMID 18431400]
43. Transcription factors without a cited paper, each regulates transcription of PRDM1: E2F1 [PAZAR, RegNetwork, TRED, DoRothEA confidence A]
44. hsa-miR-125b targets the mRNA of PRDM1 [miRTarBase; PMID 20497960, 26655851, 27613090]
45. hsa-miR-9 targets the mRNA of PRDM1 [miRTarBase, miRecords; PMID 18583325, 19956200, 23129528]
46. hsa-let-7a targets the mRNA of PRDM1 [miRTarBase, miRecords; PMID 18583325, 20651244]
47. hsa-let-7b-5p targets the mRNA of PRDM1 [miRTarBase; PMID 20651244]
48. hsa-let-7f-5p targets the mRNA of PRDM1 [miRTarBase; PMID 20651244]
49. hsa-miR-101-3p targets the mRNA of PRDM1 [miRTarBase; PMID 26655851]
50. hsa-miR-125a-3p targets the mRNA of PRDM1 [miRTarBase; PMID 28052011]
51. hsa-miR-127 targets the mRNA of PRDM1 [miR2Disease, miRTarBase, miRecords; PMID 19530237]
52. hsa-miR-222-3p targets the mRNA of PRDM1 [miRTarBase; PMID 26655851]
53. hsa-miR-223-3p targets the mRNA of PRDM1 [miRTarBase; PMID 24438193]
54. hsa-miR-30a-5p targets the mRNA of PRDM1 [miRTarBase; PMID 23348703]
55. Sumoylation at Lys816 by PIAS1 [SIGNOR; PMID 22555612]
56. Binding partners, no direction known: ATXN1 [HPRD, SPIKE; PMID 16713569]; IRF4 [HPRD, SPIKE; PMID 11342629, 16713569]; TLE1 [BioGRID, HPRD, SPIKE; PMID 9887105, 16713569]; TLE2 [HPRD, SPIKE; PMID 9887105, 16713569]

Intercellular roles and location: intracellular